# SO2282 regulon

Organism: Shewanella halifaxensis HAW-EB4
Source: RegPrecise 3
Regulator type: Transcription factor
Size: 2 genes in 2 operons
Method: comparative genomics reconstruction; positions are relative to the first gene's start codon

Regulated operons:
Operon PF01810
  Sites: GATTGTACC-(1)-ATGACAATA at -173 (score 7.8); TTTTGTATG-(0)-CATACAATT at -94 (score 7.6)
  PF01810 (Shal_1727): Transporter, LysE family
Operon SO2282
  Sites: AATTGTATG-(0)-CATACAAAA at -85 (score 7.6); TATTGTCAT-(1)-GGTACAATC at -7 (score 7.8)
  SO2282 (Shal_1726): Transcriptional regulator, GntR family

Biological process: Metabolite transport
Regulator family: GntR/MocR
Regulator locus tag: Shal_1726
Regulog: SO2282 - Shewanellaceae
